Automatic matches of the figure's words to Homo sapiens gene names (unchecked): MTHFR, CBL, CBS

Caption: Metabolic pathway of cobalamin. Vitamin B12 is particularly involved in 2 metabolic pathways: (1) Homocysteine Metabolism Pathway. Vitamin B12, in the form of MetCbl, serves as a cofactor for methionine synthase, facilitating the conversion of homocysteine into methionine with the help of 5‐MTHF in the cell cytoplasm. Methionine subsequently forms SAM, a crucial compound involved in DNA methylation and neurotransmitter synthesis. SAM is then converted to SAH and hydrolysed back into homocysteine, completing the cycle. Additionally, in the presence of vitamin B6, homocysteine can be converted into cysteine, a precursor of the antioxidant glutathione, through alternative pathways. Moreover, the mitochondria play an indirect but significant role in the metabolism of methionine, homocysteine, and cysteine, primarily by reducing oxidative stress via the production of glutathione. When vitamin B12 or B6 levels are insufficient, homocysteine can accumulate, increasing ROS and resulting in oxidative damage. (2) Propionyl‐CoA Metabolism. Propionyl‐CoA, derived from the breakdown of amino acids such as valine, isoleucine, methionine and threonine, as well as from odd‐chain fatty acid oxidation, undergoes conversion to succinyl‐CoA. This multistep process involves: (I) carboxylation by propionyl‐CoA carboxylase with biotin (vitamin B7) as a cofactor, (II) isomerisation by methylmalonyl‐CoA racemase, and (III) a final conversion by methylmalonyl‐CoA mutase using adenosylcobalamin (vitamin B12) as a cofactor. Succinyl‐CoA subsequently enters the Krebs cycle (TCA Cycle), supporting ATP production and the synthesis of haem and neurotransmitters. Overall, a deficiency in vitamin B12 can lead to the accumulation of MMA, a biomarker that reflects impaired energy production and mitochondrial dysfunction. This disruption increases the risk of neuropathy due to energy metabolism defects in the Krebs cycle. Moreover, elevated MMA levels contribute to mitochondrial stress and cellular damage, underscoring the critical roles of vitamins B12 and B6 in energy production, antioxidant defence, and disease prevention. 5,10‐MTHFR, 5,10‐Methylenetetrahydrofolate reductase enzyme; 5‐MTHF, 5‐methyltetrahydrofolate; CBS, Cystathionine Beta Synthase enzyme; CGL, Cystathionine Gamma‐Lyase enzyme; D‐MMA‐CoA, D‐Methylmalonyl‐Coenzyme A; L‐MMA‐CoA, L‐Methylmalonyl‐Coenzyme A; MetCbl, methylcobalamin; MMA, methylmalonic acid; PLP, pyridoxal phosphate, the active form of vitamin B6 (pyridoxine); R, group bound to the nitrogenous base on which methylation occurs; RCH3, a structure in which a methyl group (–CH3) is attached to the rest of the molecule (R); ROS, reactive oxygen species; SAH, S‐adenosylhomocysteine; SAM, S‐adenosylmethionine; TCA Cycle, Krebs cycle
Paper: Vegan diet and nutritional status in infants, children and adolescents: A position paper based on a systematic search by the ESPGHAN Nutrition Committee. Elvira Verduci, et al. J Pediatr Gastroenterol Nutr. 2025 Aug 17;81(5). PMC12580465, F4
Pathway figure: Metabolic pathway of cobalamin
